2-Hydroxyethylphosphonate (cpd03870) in ModelSEED biochemistry

formula C2H6O4P, charge -1, mass 124.0; SMILES O=P([O-])(O)CCO; InChIKey SEHJHHHUIGULEI-UHFFFAOYSA-M

Synonyms: (2-Hydroxyethyl)-phosphonic acid; 2-hydroxyethylphosphonic acid; 2-hydroxyethylphosphonic acid anion; HEP; hydrogen (2-hydroxyethyl)phosphonate

KEGG C06451; MetaCyc CPD-9466; ChEBI 60991

Formed in:
- Phosphonoacetaldehyde + AH2 <=> 2-Hydroxyethylphosphonate + A (rxn06885)
- NADPH + H+ + Phosphonoacetaldehyde <=> NADP + 2-Hydroxyethylphosphonate (rxn15826)
Consumed in:
- S-Adenosyl-L-methionine + 2-Hydroxyethylphosphonate + e- + Methylcobalamin <=> L-Methionine + Vitamin B12r + 5'-Deoxyadenosine + 2-Hydroxypropylphosphonate (rxn14364)
- 2-Hydroxyethylphosphonate <=> Hydroxymethylphosphonate (rxn15828)
- NAD + 2-Hydroxyethylphosphonate <=> NADH + H+ + Phosphonoacetaldehyde (rxn16322, EC 1.1.1.309)
- O2 + 2-Hydroxyethylphosphonate => Formate + H+ + Hydroxymethylphosphonate (rxn21140, EC 1.13.11.72)
- O2 + 2-Oxoglutarate + 2-Hydroxyethylphosphonate => CO2 + Succinate + 1,2-dihydroxyethylphosphonate (rxn22310, EC 1.14.11.-)
- 2-Hydroxyethylphosphonate + Methylcobalamin <=> H+ + Vitamin B12r + 2-Hydroxypropylphosphonate (rxn25301)
- O2 + 2-Hydroxyethylphosphonate => H+ + H2CO3 + MePn (rxn40068, EC 1.13.11.73)
- CTP + 2-Hydroxyethylphosphonate <=> PPi + 2-hydroxyethylphosphonate-CMP (rxn44755)